Reaction: NADP+ + UDP-L-rhamnose <-> H+ + NADPH + UDP-4-dehydro-6-deoxy-D-glucose (SABIO-RK)